Curated chemical-gene interactions, Comparative Toxicogenomics Database
Organism: Homo sapiens

The compound results in decreased expression of protein:
- CCND1, CTNNB1, JUN, MMP7, WNT1 (PMID 21453743)

The compound results in increased expression of:
- ABCB1, CYP3A4, UGT1A1 (PMID 15269186)

Interactions in context:
- [Resveratrol co-treated with pterostilbene co-treated with Quercetin co-treated with the compound co-treated with Niacin] results in decreased expression of CRP protein (PMID 24319627)
- the compound inhibits the reaction [CYP3A4 protein results in increased hydroxylation of Testosterone] (PMID 31102695)
- the compound inhibits the reaction [CYP3A4 protein results in increased oxidation of Lithocholic Acid] (PMID 31102695)
- CYP3A5 gene polymorphism affects the susceptibility to the compound (PMID 31102695)
- the compound inhibits the reaction [CYP3A5 protein results in increased hydroxylation of Testosterone] (PMID 31102695)
- the compound inhibits the reaction [CYP3A5 protein results in increased oxidation of Lithocholic Acid] (PMID 31102695)
- the compound inhibits the reaction [NR1I2 protein binds to NCOR1 protein] (PMID 15269186)
- the compound binds to and results in increased activity of NR1I2 protein (PMID 15269186)

Effects on cell and tissue processes:
- the compound results in decreased androgen catabolic process, in Microsomes, Liver (PMID 31102695)
- the compound results in decreased androgen catabolic process, in Intestines, Microsomes (PMID 31102695)
- [the compound results in decreased androgen catabolic process] which results in increased hydroxylation of Testosterone, in Microsomes, Liver (PMID 31102695)
- [the compound results in decreased androgen catabolic process] which results in increased hydroxylation of Testosterone, in Intestines, Microsomes (PMID 31102695)
- the compound results in decreased bile acid catabolic process, in Microsomes, Liver (PMID 31102695)
- the compound results in decreased bile acid catabolic process, in Intestines, Microsomes (PMID 31102695)
- the compound results in decreased bile acid catabolic process, in Intestine, Large, Cell Line, Tumor (PMID 31102695)
- [the compound results in decreased bile acid catabolic process] which results in increased oxidation of Lithocholic Acid, in Microsomes, Liver (PMID 31102695)
- [the compound results in decreased bile acid catabolic process] which results in increased oxidation of Lithocholic Acid, in Intestines, Microsomes (PMID 31102695)
- [Resveratrol co-treated with pterostilbene co-treated with Quercetin co-treated with the compound co-treated with Niacin] results in decreased cholesterol biosynthetic process, in Serum (PMID 24319627)
- Lithocholic Acid promotes the reaction [the compound results in increased negative regulation of cell population proliferation], in Intestine, Large, Cell Line, Tumor (PMID 31102695)
- the compound promotes the reaction [Lithocholic Acid results in increased negative regulation of cell population proliferation], in Intestine, Large, Cell Line, Tumor (PMID 31102695)
- the compound results in increased negative regulation of cell population proliferation, in Intestine, Large, Cell Line, Tumor (PMID 31102695)
- [Resveratrol co-treated with pterostilbene co-treated with Quercetin co-treated with the compound co-treated with Niacin] results in decreased nitric oxide biosynthetic process, in Serum (PMID 24319627)
- [Resveratrol co-treated with pterostilbene co-treated with Quercetin co-treated with the compound co-treated with Niacin] results in decreased triglyceride biosynthetic process, in Serum (PMID 24319627)

Compound: tocotrienol, delta (MeSH C082097)
